Regulon: gntR regulon
Organism: Bacillus subtilis 168
Source: CoryneRegNet 7
Regulator gene: BSU_40050, transcriptional regulator (GntR-gluconate)

Targets (1):
Operon starting at BSU_40050
  - gntR (BSU_40050), transcriptional regulator (GntR-gluconate): site ATACTTGTATACAAGTATACTC, experimental (DBTBS), PMID 7476858
